Organism: Homo sapiens

Receptors in cell-cell communication lists:
- CD36 (Platelet glycoprotein 4): listed by ConnectomeDB2025, ICELLNET v2; PMID 36178190

Ligand: VWC2L
Protein name: von Willebrand factor C domain-containing protein 2-like